sintGEM: Citrate cycle (TCA cycle)
Organism: Sungouiella intermedia
29 reactions and 22 genes.

1. citrate to cis-aconitate(3-), cytoplasmic (r_0303), EC 4.2.1.3
   citrate <-> cis-aconitate + H2O  (cytoplasm)
   Genes: YJL200C or YJL200C
   Evidence: PMID 15975908

2. cis-aconitate(3-) to isocitrate (r_2305), EC 4.2.1.3
   cis-aconitate + H2O <-> isocitrate  (cytoplasm)
   Genes: YJL200C or YJL200C
   Evidence: PMID 15975908

3. isocitrate dehydrogenase (NADP) (r_0659), EC 1.1.1.42
   isocitrate + NADP(+) -> 2-oxoglutarate + CO2 + NADPH  (cytoplasm)
   Genes: YDL066W or YDL066W
   Evidence: PMID 9175438

4. fumarase, cytoplasmic (r_0452), EC 4.2.1.2
   fumarate + H2O <-> (S)-malate  (cytoplasm)
   Genes: YPL262W
   Evidence: PMID 11585823, 20231875

5. glycine cleavage system (r_0501), EC 1.4.4.2, 1.8.1.4, 2.1.2.10
   L-glycine + NAD + THF -> 5,10-methylenetetrahydrofolate + ammonium + CO2 + NADH  (mitochondrion)
   Genes: YAL044C and YDR019C and YFL018C and YMR189W

6. isocitrate dehydrogenase (NADP+), peroxisomal (r_0661), EC 1.1.1.42
   isocitrate + NADP(+) -> 2-oxoglutarate + CO2 + NADPH  (peroxisome)
   Genes: YDL066W or YDL066W
   Evidence: PMID 9175438

7. itaconate-CoA ligase (ADP-forming) (r_0668), EC 6.2.1.5
   ATP + CoA + itaconate <-> ADP + itaconyl-CoA + phosphate  (mitochondrion)
   Genes: YGR244C and YOR142W
   Evidence: PMID 9874242

8. malate dehydrogenase, peroxisomal (r_0715), EC 1.1.1.37
   (S)-malate + NAD <-> H+ + NADH + oxaloacetate  (peroxisome)
   Genes: YDL078C
   Evidence: PMID 9175438

9. citrate synthase, peroxisomal (r_0301), EC 2.3.3.16
   acetyl-CoA + H2O + oxaloacetate -> citrate + CoA + H+  (peroxisome)
   Genes: YNR001C
   Evidence: PMID 10587442

10. pyruvate carboxylase (r_0958), EC 6.4.1.1
   ATP + bicarbonate + pyruvate -> ADP + H+ + oxaloacetate + phosphate  (cytoplasm)
   Genes: YBR218C

11. phosphoenolpyruvate carboxykinase (r_0884), EC 4.1.1.49
   ATP + oxaloacetate -> ADP + CO2 + phosphoenolpyruvate  (cytoplasm)
   Genes: YKR097W

12. tetrahydrofolate aminomethyltransferase (r_1030), EC 1.4.4.2, 1.8.1.4, 2.1.2.10
   5,10-methenyl-THF + H2O -> 5-formyltetrahydrofolic acid + H+  (mitochondrion)
   Genes: YAL044C and YDR019C and YFL018C and YMR189W

13. cis-aconitate(3-) to isocitrate (r_0280), EC 4.2.1.3
   cis-aconitate + H2O <-> isocitrate  (mitochondrion)
   Genes: YJL200C or YJL200C
   Evidence: PMID 21623372

14. isocitrate dehydrogenase (NAD+) (r_0658), EC 1.1.1.41
   isocitrate + NAD -> 2-oxoglutarate + CO2 + NADH  (mitochondrion)
   Genes: YNL037C and YOR136W
   Evidence: PMID 1644826

15. oxoglutarate dehydrogenase (lipoamide) (r_0832), EC 1.2.4.2, 1.8.1.4, 2.3.1.61
   2-oxoglutarate + H+ + lipoamide -> CO2 + S(8)-succinyldihydrolipoamide  (mitochondrion)
   Genes: YDR148C and YFL018C and YIL125W
   Evidence: PMID 10224250

16. oxoglutarate dehydrogenase (dihydrolipoamide S-succinyltransferase) (r_0831), EC 1.2.4.2, 1.8.1.4, 2.3.1.61
   CoA + S(8)-succinyldihydrolipoamide -> dihydrolipoamide + succinyl-CoA  (mitochondrion)
   Genes: YDR148C and YFL018C and YIL125W
   Evidence: PMID 2178788

17. glycine-cleavage complex (lipoamide) (r_0505), EC 1.2.4.2, 1.4.4.2, 1.8.1.4, 2.1.2.10, 2.3.1.61
   dihydrolipoamide + NAD -> H+ + lipoamide + NADH  (mitochondrion)
   Genes: (YAL044C and YDR019C and YFL018C and YMR189W) or (YDR148C and YFL018C and YIL125W)

18. glycine-cleavage complex (lipoamide) (r_0504), EC 1.4.4.2, 1.8.1.4, 2.1.2.10
   H+ + L-glycine + lipoamide -> CO2 + S(8)-aminomethyldihydrolipoamide  (mitochondrion)
   Genes: YAL044C and YDR019C and YFL018C and YMR189W

19. glycine-cleavage system (lipoamide) (r_0509), EC 1.4.4.2, 1.8.1.4, 2.1.2.10
   S(8)-aminomethyldihydrolipoamide + THF -> 5,10-methylenetetrahydrofolate + ammonium + dihydrolipoamide  (mitochondrion)
   Genes: YAL044C and YDR019C and YFL018C and YMR189W

20. succinate-CoA ligase (ADP-forming) (r_1022), EC 6.2.1.5
   ADP + phosphate + succinyl-CoA -> ATP + CoA + succinate  (mitochondrion)
   Genes: YGR244C and YOR142W
   Evidence: PMID 9874242

21. succinate dehydrogenase (ubiquinone-6) (r_1021), EC 1.3.5.1
   succinate + ubiquinone-6 <-> fumarate + ubiquinol-6  (mitochondrion)
   Genes: (YDR178W and YKL148C and YKL141W and YLL041C) or (YDR178W and YKL148C and YKL141W and YLL041C)
   Evidence: PMID 9929002

22. fumarase (r_0451), EC 4.2.1.2
   fumarate + H2O <-> (S)-malate  (mitochondrion)
   Genes: YPL262W
   Evidence: PMID 9627400

23. malate dehydrogenase (r_0713), EC 1.1.1.37
   (S)-malate + NAD <-> H+ + NADH + oxaloacetate  (mitochondrion)
   Genes: YKL085W
   Evidence: PMID 9175438

24. citrate synthase (r_0300), EC 2.3.3.1
   acetyl-CoA + H2O + oxaloacetate -> citrate + CoA + H+  (mitochondrion)
   Genes: YNR001C
   Evidence: PMID 9140965

25. citrate to cis-aconitate(3-) (r_0302), EC 4.2.1.3
   citrate <-> cis-aconitate + H2O  (mitochondrion)
   Genes: YJL200C or YJL200C
   Evidence: PMID 21623372

26. isocitrate dehydrogenase (r_2131), EC 1.1.1.42
   isocitrate + NADP(+) -> 2-oxoglutarate + CO2 + NADPH  (mitochondrion)
   Genes: YDL066W or YDL066W
   Evidence: PMID 1989987, 8099357

27. glycine-cleavage complex (lipoylprotein) (r_0506), EC 1.4.4.2, 1.8.1.4, 2.1.2.10
   H+ + L-glycine + lipoylprotein -> CO2 + S(8)-aminomethyldihydrolipoylprotein  (mitochondrion)
   Genes: YAL044C and YDR019C and YFL018C and YMR189W

28. glycine-cleavage complex (lipoylprotein) (r_0507), EC 1.4.4.2, 1.8.1.4, 2.1.2.10
   S(8)-aminomethyldihydrolipoylprotein + THF -> 5,10-methylenetetrahydrofolate + ammonium + dihydrolipoylprotein  (mitochondrion)
   Genes: YAL044C and YDR019C and YFL018C and YMR189W

29. glycine-cleavage complex (lipoylprotein) (r_0508), EC 1.4.4.2, 1.8.1.4, 2.1.2.10
   dihydrolipoylprotein + NAD -> H+ + lipoylprotein + NADH  (mitochondrion)
   Genes: YAL044C and YDR019C and YFL018C and YMR189W